Caption: Accumulation of individual glucosinolates in broccoli sprouts treated with UV light. Identified compounds are located in the glucosinolate biosynthetic pathway. The numbering of compounds corresponds to the peak number assigned in . UV treatments are represented as follows: the type of light applied was UVA (triangle) or UVB (circle); UV dose was low (L) (3.16 and 2.28 W/m2 for 120 min for UVAL and UVBL, respectively), high (H) (4.05 and 3.34 W/m2 for 120 min for UVAH and UVBH, respectively), or 0 W/m2 for controls (C). Harvest of sprouts took place 2 h (pink) or 24 h (blue) after the UV treatment. The darker the color, the greater the compound’s accumulation after a given treatment. Concentrations (in mmol/kg) correspond to data from methanolic extracts presented in .
Paper: UVA, UVB Light Doses and Harvesting Time Differentially Tailor Glucosinolate and Phenolic Profiles in Broccoli Sprouts. Melissa Moreira-Rodríguez, et al. Molecules. 2017 Jul;22(7):1065. PMC6152207, F5
Pathway figure: Accumulation of individual glucosinolates in broccoli sprouts treated with UV light
